Pathway or functional system: Type III secretion system
Organism: Bacteria and Archaea
Source: COG database 2024

Orthologous groups:
- MltE: Soluble lytic murein transglycosylase or regulatory protein ( may contain LysM/invasin domain), , includes type III secretion system proteins IagB/IpgF/YsaH (COG0741; category cell wall/membrane/envelope biogenesis, intracellular trafficking, secretion, and vesicular transport; PMID 16272370; PDB 153L)
- FliI/SctN: Flagellar biosynthesis/Type III secretion system ATPase FliI/YscN/InvC/EscN, SctN family (COG1157; category cell motility, intracellular trafficking, secretion, and vesicular transport; PMID 17050689; PDB 4NPH)
- FliH/SctL: Flagellar biosynthesis/Type III secretion system stator protein FliH/YscL/OrgB/HrpE, SctL family (COG1317; category cell motility, intracellular trafficking, secretion, and vesicular transport; PMID 16672607; PDB 5B0O)
- FliN/SctQ: Flagellar biosynthesis/Type III secretion system protein FliN/YscQ/SpaO/HrcQ, SctQ family (COG1886; category cell motility, intracellular trafficking, secretion, and vesicular transport; PMID 22320351, 34721356; PDB 1O9Y)
- YlqH: Type III secretion system substrate exporter, FlhB-like (COG2257; category intracellular trafficking, secretion, and vesicular transport)
- SctG: Type III secretion system pilotin YscW/InvH/MxiM, SctG/YbaY family (COG3126; category intracellular trafficking, secretion, and vesicular transport; PMID 15292137, 24207124 , 38178634; PDB 2YJL)
- FlgN: Flagellar biosynthesis/type III secretory pathway chaperone FlgN (COG3418; category cell motility, intracellular trafficking, secretion, and vesicular transport; PDB 2FUP)
- SctJ: Type III secretion system inner ring protein YscJ/PrgK/MxiJ/HrcJ, SctJ family (COG4669; category intracellular trafficking, secretion, and vesicular transport; PMID 18227263; PDB 1YJ7)
- SctV: Type III secretion system gate protein YscV/InvA/EscV/HrcV, SctV family (COG4789; category intracellular trafficking, secretion, and vesicular transport; PMID 21923772; PDB 2X49)
- SctR: Type III secretion system protein YscR/SpaP/EscR/HrcR, SctR family (COG4790; category intracellular trafficking, secretion, and vesicular transport; PMID 21923772; PDB 6R6B)
- SctT: Type III secretion system protein YscT/SpaR/EscT/HrcT, SctT family (COG4791; category intracellular trafficking, secretion, and vesicular transport; PMID 21923772; PDB 6R6B)
- SctU: Type III secretion system protein YscU/SpaS/EscU/HrcU, SctU family (COG4792; category intracellular trafficking, secretion, and vesicular transport; PMID 18452514, 26338709; PDB 2JLI)
- SctS: Type III secretion system protein YscS/SpaQ/EscS/HrcS, SctS family (COG4794; category intracellular trafficking, secretion, and vesicular transport; PMID 21923772; PDB 6R6B)
- YopM: Type III secretion system effector YopM, contains leucine-rich repeats (COG4886; category intracellular trafficking, secretion, and vesicular transport; PDB 4OW2)
- YopH: Type III secretion system effector, protein-tyrosine-phosphatase YopH (COG5599; category signal transduction mechanisms, intracellular trafficking, secretion, and vesicular transport; PDB 6KIP)
- SctE: Type III secretion system needle tip translocon YopB/SipB/EspD/SseC/AopB, SctE family (COG5613; category intracellular trafficking, secretion, and vesicular transport; PDB 3WXX)
- SctA: Type III secretion system needle tip protein LcrV/PcrV/SipD/EscA, SctA family (COG6009; category intracellular trafficking, secretion, and vesicular transport; PMID 23222719, 27995096; PDB 1R6F)
- SctB: Type III secretion system  needle tip translocon YopD/SipC/EspA, SctB family (COG6010; category intracellular trafficking, secretion, and vesicular transport; PMID 15205412, 34154409; PDB 1KDL)
- SctD: Type III secretion system inner ring protein YscD/PrgH/EscD/HrpQ, SctD family (COG6011; category intracellular trafficking, secretion, and vesicular transport; PMID 22942247, 33122003; PDB 4ALZ)
- SctF: Type III secretion system needle protein YscF/PrgI/MxiH/EscF/SsaG, SctF family (COG6012; category intracellular trafficking, secretion, and vesicular transport; PMID 28196868, 29458689; PDB 2P58)
- SctI: Type III secretion system inner rod protein YscI/LcrO/PrgJ/MxiI/HrpB, SctI family (COG6013; category intracellular trafficking, secretion, and vesicular transport; PMID 22087554, 28196868)
- SctK: Type III secretion system protein YscK/OrgA/HrpD, SctK family (COG6014; category intracellular trafficking, secretion, and vesicular transport; PMID 33122003; PDB 6UIE)
- SctO: Type III secretion system central stalk protein YscO/InvI, SctO family (COG6015; category intracellular trafficking, secretion, and vesicular transport; PMID 9683485, 23935040; PDB 4MH6)
- SctP: Type III secretion system needle length ruler YscP/SsaP/HrpP, SctP family (COG6016; category intracellular trafficking, secretion, and vesicular transport; PMID 14657497, 20643949; PDB 5CUK)
- SctW: Type III secretion system gate keeper YopN/LcrE/InvE/HrpJ, SctW family (COG6017; category intracellular trafficking, secretion, and vesicular transport; PMID 12169593, 27446813; PDB 4P3Z)
- YscG: Type III secretion system needle cochaperone protein YscG (COG6018; category intracellular trafficking, secretion, and vesicular transport; PMID 11035761; PDB 2UWJ)
- YscE: Type III secretion system needle pore protein YscE/SsaE/EscE (COG6019; category intracellular trafficking, secretion, and vesicular transport; PMID 18281060, 29458689; PDB 1ZW0)
- YscB: Type III secretion system pore protein YscB, YscB/CesT family (COG6020; category intracellular trafficking, secretion, and vesicular transport; PMID 15701523; PDB 1XKP_C)
- LcrH: Type III secretion system chaperone LcrH/SycD/CesD/SicA/SscA/SscB, contains TPR repeats (COG6021; category intracellular trafficking, secretion, and vesicular transport; PMID 24158443, 34154409; PDB 4AM9)
- YscX: Type III secretion system regulator YscX (COG6022; category intracellular trafficking, secretion, and vesicular transport; PMID 9882687, 35043994; PDB 7QII)
- SycN: Type III secretion system chaperone SycN (COG6023; category intracellular trafficking, secretion, and vesicular transport; PMID 10094626; PDB 1XKP_B)
- TyeA: Type III secretion system gate regulator TyeA, interacts with or fused to YopN/HrpJ/SctW (COG6024; category intracellular trafficking, secretion, and vesicular transport; PMID 12614462, 27446813; PDB 1XL3)
- YopE: Type III secretion system effector, GTPase-activating protein YopE/SptP (COG6025; category intracellular trafficking, secretion, and vesicular transport; PMID 15629941, 27920299; PDB 1HY5)
- YopP: Type III secretion system effector YopJ/YopP, protein Ser/Thr-acetyltransferase (COG6026; category intracellular trafficking, secretion, and vesicular transport; PMID 11279213, 34645811; PDB 5KLP)
- YopR: Type III secretion system effector YscH/YopR (COG6028; category intracellular trafficking, secretion, and vesicular transport; PMID 10209737, 19968786; PDB 1Z21)
- YopT: Type III secretion system effector YopT, cysteine protease C58 family (COG6029; category intracellular trafficking, secretion, and vesicular transport; PMID 12874342, 30602502; PDB 6U8T)
- LcrQ: Type III secretion system effector LcrQ/YscM1/YscM2 (COG6030; category intracellular trafficking, secretion, and vesicular transport; PMID 10931323, 34154409; PDB 1TTW_B)
